# ROCK1
Organism: Homo sapiens
Modification: phosphorylation
Protein name: Rho-associated protein kinase 1

Substrates and sites (the sources may list a subunit or partner of the modifying enzyme):
- ADD1: Thr445 [HPRD, KEA, PhosphoSite, SIGNOR, phosphoELM; PMID 10209029]; Thr480 [HPRD, KEA, PhosphoSite, SIGNOR; PMID 10209029]; Thr511 [HPRD, KEA, phosphoELM; PMID 10209029]
- AQP2: Thr269 [PhosphoSite]
- ARHGAP19: Ser422 [PhosphoSite, Sparser; PMID 29420299]
- ARHGAP24: Ser391 [HPRD, KEA, PhosphoSite, SIGNOR; PMID 16862148]; Ser402 [HPRD, KEA, PhosphoSite, SIGNOR; PMID 16862148]; Ser413 [HPRD, KEA, PhosphoSite, SIGNOR; PMID 16862148]; Ser415 [HPRD, KEA, PhosphoSite, SIGNOR; PMID 16862148]; Ser437 [HPRD, KEA, PhosphoSite, SIGNOR; PMID 16862148]; Thr452 [HPRD, KEA, PhosphoSite, SIGNOR; PMID 16862148]; Ser573 [HPRD, KEA, SIGNOR; PMID 16862148]; Ser574 [HPRD, KEA, SIGNOR; PMID 16862148]; Thr575 [HPRD, KEA, SIGNOR; PMID 16862148]; Thr576 [HPRD, KEA, SIGNOR; PMID 16862148]; Thr577 [HPRD, KEA, SIGNOR; PMID 16862148]
- ARHGAP35: Ser1150 [HPRD, PhosphoSite, SIGNOR, phosphoELM; PMID 19103606]; Thr1173 [HPRD, PhosphoSite, phosphoELM]; Ser1174 [PhosphoSite]; Thr1226 [PhosphoSite, SIGNOR; PMID 19103606]; Ser1236 [PhosphoSite, SIGNOR; PMID 19103606]
- BECN1: Thr119 [REACH, SIGNOR, Sparser; PMID 23877263, 25944062, 27593926]
- DAPK3: Thr265 [KEA, PhosphoSite, REACH, Sparser, dbPTM, phosphoELM; PMID 15611134, 25769953, 16325270, 17158456, 18239682]; Thr299 [KEA, PhosphoSite, REACH, Sparser, phosphoELM; PMID 15611134, 25769953]
- DES: Ser12 [HPRD, PhosphoSite, phosphoELM]; Thr17 [HPRD, KEA, PhosphoSite, SIGNOR, phosphoELM; PMID 10574968, 12686604]; Ser60 [HPRD, PhosphoSite, phosphoELM]; Thr76 [HPRD, KEA, PhosphoSite, SIGNOR, phosphoELM; PMID 10574968]; Thr77 [HPRD, KEA, PhosphoSite, SIGNOR, phosphoELM; PMID 10574968]
- DNM1L: Ser637 [REACH, SIGNOR; PMID 24167410, 25595902, 26915632, 31063459, 31578315]
- DPYSL2: Thr555 [HPRD, KEA, PhosphoSite, SIGNOR; PMID 10818093]
- EZR: Thr567 [HPRD, KEA, PhosphoSite, SIGNOR, phosphoELM; PMID 10970850, 11387207, 14504278, 15531580, 15843435, 19386264, 19255442]
- FHOD1: Ser1131 [HPRD, PhosphoSite, SIGNOR, phosphoELM; PMID 18239683]; Ser1137 [PhosphoSite, SIGNOR; PMID 18239683]; Thr1141 [PhosphoSite, SIGNOR; PMID 18239683]
- GFAP: Thr7 [HPRD, KEA, PhosphoSite, SIGNOR, dbPTM, phosphoELM; PMID 9099667, 12177195, 12686604]; Ser13 [HPRD, KEA, PhosphoSite, SIGNOR, dbPTM, phosphoELM; PMID 2114109, 2155236, 7822264, 9099667, 12177195, 12686604]; Ser17 [HPRD, KEA, PhosphoSite, phosphoELM; PMID 2114109, 2155236, 7822264, 12177195]; Ser38 [BEL-Large-Corpus, HPRD, KEA, PhosphoSite, SIGNOR, dbPTM, phosphoELM; PMID 2114109, 2155236, 7822264, 12177195, 12686604, 9099667, 15212693]
- H3C3: Ser11 [PhosphoSite]; Ser29 [PhosphoSite]
- KCNK3: Ser336 [PhosphoSite, SIGNOR; PMID 21838752]; Ser393 [PhosphoSite, SIGNOR; PMID 21838752]
- LIMK1: Thr508 [HPRD, KEA, PhosphoSite, REACH, SIGNOR, Sparser, dbPTM, phosphoELM; PMID 10559936, 10652353, 11340065, 15660133, 23601011, 26169470]
- LIMK2: Thr484 [KEA, PhosphoSite, phosphoELM; PMID 11018042, 11171090, 11340065]; Thr505 [HPRD, KEA, PhosphoSite, REACH, SIGNOR, Sparser, dbPTM; PMID 11018042, 11340065, 11171090, 23082153, 23601011]; Thr526 [HPRD, KEA, SIGNOR; PMID 11018042, 11340065]
- MAPK8IP3: Ser314 [PhosphoSite, SIGNOR, dbPTM; PMID 15767678, 19036714]; Ser364 [PhosphoSite, SIGNOR, dbPTM; PMID 15767678, 19036714]; Ser365 [PhosphoSite, SIGNOR, dbPTM; PMID 15767678, 19036714]
- MARCKS: Ser159 [HPRD, PhosphoSite, phosphoELM]
- MSN: Thr558 [HPRD, KEA, PhosphoSite, REACH, SIGNOR, phosphoELM; PMID 15634677, 9516463, 9856983]
- MYL12A: Thr18 [HPRD, KEA, PhosphoSite, REACH, SIGNOR, phosphoELM; PMID 12185584, 26169356]; Ser19 [HPRD, KEA, PhosphoSite, REACH, SIGNOR, phosphoELM; PMID 12185584, 26169356]
- MYL12B: Thr19 [HPRD, PhosphoSite, SIGNOR; PMID 12185584]; Ser20 [HPRD, PhosphoSite, SIGNOR; PMID 12185584]
- MYL2: Ser19 [KEA; PMID 12185584]
- MYL9: Thr19 [PhosphoSite, SIGNOR; PMID 21457715]; Ser20 [HPRD, PhosphoSite, SIGNOR, phosphoELM; PMID 21457715, 8702756]
- NR3C1: Thr519 [PhosphoSite]; Ser617 [PhosphoSite, Sparser; PMID 33744286]
- PAWR: Thr163 [PhosphoSite]
- PFN1: Ser138 [PhosphoSite, REACH, SIGNOR; PMID 22479341, 29849894]
- PPP1R12A: Thr696 [HPRD, KEA, PhosphoSite, REACH, SIGNOR, Sparser, dbPTM, phosphoELM; PMID 10601309, 11931630, 12220642, 12600888, 18077418, 18212344, 18669648, 18767875, 11384979, 12563012, 12919947, 15826939, 19607793, 19997641, 8662509, 11719507, 15723050, 17525332, 19701943]; Ser852 [KEA, PhosphoSite; PMID 10579722]; Thr853 [HPRD, KEA, PhosphoSite, REACH, SIGNOR, Sparser; PMID 10601309, 12220642, 12563012, 15814590, 26701920]; Ser854 [KEA; PMID 10579722, 12359219]
- PPP1R12B: Thr646 [PhosphoSite, SIGNOR; PMID 22937917]
- PRMT5: Thr80 [PhosphoSite]
- PTEN: Ser229 [KEA, PhosphoSite, RLIMS-P, SIGNOR, phosphoELM; PMID 15793569, 26460959]; Thr232 [KEA, PhosphoSite, SIGNOR, phosphoELM; PMID 15793569]
- PTK2: Tyr407 [KEA; PMID 12960434, 15247219, 16254240, 16760434, 7529876]; Ser732 [KEA, NCI-PID, PhosphoSite, REACH, Sparser, phosphoELM; PMID 16760434, 10744763, 15247219, 22348083, 9182576]
- RDX: Thr564 [HPRD, KEA, PhosphoSite, SIGNOR, phosphoELM; PMID 20068231, 9456324, 17447891]; Thr573 [HPRD, KEA, SIGNOR, phosphoELM; PMID 9456324]
- RND3: Ser7 [PhosphoSite]; Ser11 [PhosphoSite, SIGNOR, Sparser; PMID 15775972, 26816343]; Ser218 [PhosphoSite]; Ser240 [PhosphoSite]
- SCRIB: Ser1378 [PhosphoSite]; Ser1508 [PhosphoSite]
- SLC9A1: Thr653 [PhosphoSite]
- SOX9: Ser181 [PhosphoSite, REACH, SIGNOR, Sparser, phosphoELM; PMID 20039424, 27128146]
- SRF: Thr159 [PhosphoSite, phosphoELM]
- VIM: Ser72 [HPRD, KEA, PhosphoSite, SIGNOR, phosphoELM; PMID 18669648, 19007248, 20068231, 20166139, 9565595]; Ser73 [KEA; PMID 11420699, 11895474, 12458200, 14722118, 17081983]